Pathway figure: Working model of cervical infection by gonococci
Paper: The Pathobiology of Neisseria gonorrhoeae Lower Female Genital Tract Infection. Jennifer L. Edwards, et al. Front Microbiol. 2011;2:102. PMC3129011, F1

Caption: A working model of cervical infection by gonococci. Based on published, as well as unpublished data, a putative, working model of the dynamic interactions mediating gonococcal disease of cervical epithelia is presented in context of the menstrual cycle. Estrogen (E2), predominant in the follicular phase is depicted by the blue line. Progesterone (Pg) is predominant in the luteal phase following ovulation (occurring around day 14) and is depicted in green. Menses occurs when both E2 and Pg levels are low. The actions of E2 and Pg are mediated by their cognate steroid hormone receptors (SHRs, shown as purple crosses). Upon stimulation, SHRs function as transcription factors mediating the expression of select cellular products (e.g., complement (C′) protein C3) or as signaling mediators (e.g., in the Akt-dependent induction of nitric oxide, NO). Cervical epithelial cells produce and secret all of the proteins comprising the alternative pathway of the C′ system. During the luteal phase and during menses, C3 is release to the extracellular milieu where it is activated to form C3b upon gonococcal infection. C3b binds to the gonococcus surface where it is rapidly cleaved to form inactive, iC3b, a necessary ligand for complement receptor 3 (CR3)-mediated cervical cell invasion. Deposition of C3b upon the gonococcus surface in conjunction with CR3 engagement promote the sustained release of secreted gonococcal products, including a phospholipase D (PLD) that aid colonization, invasion, and survival of gonococci during their residence within the lower female genital tract. As estrogen concentrations begin to rise, CR3 presence on the surface of pex cells is increased. More CR3 available to bind iC3b-opsonized gonococci correlates with the increased association of gonococci with pex cells. Engagement of CR3 triggers the recruitment of SHRs to the cytoplasmic domain of CR3 where they likely participate in the cervical cell signaling pathways triggered with gonococcal infection. The direct interaction of (Ng)PLD with (host) Akt, triggers ruffle formation and the internalization of gonococci within macropinosomes. Levels of CR3 on the surface of both uninfected and infected pex cells decrease with increasing E2. This might indicate that the internalization of gonococci is augmented by E2 in the mid-follicular phase. Gonococcus-containing vacuoles coalesce near the apical surface within pex cells, and CR3 is disengaged. Protein secretion by intracellular gonococci residing within the macropinosome under conditions of low Pg is likely down-regulated as a consequence of rapid C3 depletion. However, as progesterone levels begin to rise, C3 levels also would again increase because of transcription factor activity exerted upon the C3 gene by SHRs. It is then expected that Akt activity would be increasingly maintained as more PLD is released by gonococci in the presence of increased C3(b). The ability of Pg to promote the intracellular survival of gonococci occurs in part by augmenting Akt activity, which triggers nitric oxide (NO) production. NO supports (micro)aerobic respiration by intracellular (and extracellular) gonococci. Late in the luteal phase, Akt activity decreases with progressively decreasing Pg. Decreasing Akt, which also plays a role in cellular trafficking, in conjunction with other host and bacterial constituents, may modulate the release of C3 and gonococci from pex cells to the extracellular cell surface where ever increasing numbers of bacteria colonize the cell surface, eventually leading to the formation of a biofilm.
